(GlcN)1 (Man)4 (EtN)1 (P)1 (protein)1 (Cer)1 (Ino-P)1
KEGG glycan G13356

Properties
* Composition: (GlcN)1 (Man)4 (EtN)1 (P)1 (protein)1 (Cer)1 (Ino-P)1

Pathways
* Glycosylphosphatidylinositol (GPI)-anchor biosynthesis (map00563)
* Metabolic pathways (map01100)

References
* Komath SS. To each its own: Mechanisms of cross-talk between GPI biosynthesis and cAMP-PKA  signaling in Candida albicans versus Saccharomyces cerevisiae. J Biol Chem 300:107444 (2024) PMID:38838772
